TENM2
Organism: Homo sapiens
Identifier: Q9NT68
Protein name: Teneurin-2

Regulation collected from pathway and interaction resources:
AR (Androgen receptor) regulates transcription of TENM2 [HTRIdb; PMID 20610535]
FOXP3 (Forkhead box protein P3) regulates transcription of TENM2 [HTRIdb; PMID 20554955]
hsa-miR-125b targets the mRNA of TENM2 [miRecords; PMID 18056640]

Intercellular roles and location: cell surface, cell surface ligand, extracellular, intracellular, ligand, plasma membrane, plasma membrane transmembrane, receptor, transmembrane, transmembrane predicted